glyoxal + GTP = N(2)-(1-hydroxy-2-oxoethyl)-GTP
Rhea reaction RHEA:57224

Left side:
- glyoxal: CHEBI:34779; formula C2H2O2, charge 0; SMILES O=CC=O
- GTP [GTP(4−)]: CHEBI:37565; formula C10H12N5O14P3, charge -4; SMILES Nc1nc2c(ncn2[C@@H]2O[C@H](COP(=O)([O-])OP(=O)([O-])OP(=O)([O-])[O-])[C@@H](O)[C@H]2O)c(=O)[nH]1
Right side:
- N(2)-(1-hydroxy-2-oxoethyl)-GTP [N2-(1-hydroxy-2-oxoethyl)-GTP(4−)]: CHEBI:141571; formula C12H14N5O16P3, charge -4; SMILES O=CC(O)Nc1nc2c(ncn2[C@@H]2O[C@H](COP(=O)([O-])OP(=O)([O-])OP(=O)([O-])[O-])[C@@H](O)[C@H]2O)c(=O)[nH]1
Reaction SMILES (left to right): [H]C(=O)C([H])=O.NC1=NC2=C(N=CN2[C@@H]2O[C@H](COP(=O)([O-])OP(=O)([O-])OP(=O)([O-])[O-])[C@@H](O)[C@H]2O)C(=O)N1>>[H]C(=O)C(O)N/C1=N/C2=C(N=CN2[C@@H]2O[C@H](COP(=O)([O-])OP(=O)([O-])OP(=O)([O-])[O-])[C@@H](O)[C@H]2O)C(=O)N1
Status: approved, chemically balanced.
Comment: This reaction can occur spontaneously.

Literature: PMID:23334546, PMID:28596309, PMID:18533367
